telomestatin
Homo sapiens, Comparative Toxicogenomics Database, MeSH C431888

Effects on cell and tissue processes:
- [1-(propoxymethyl)maleimide co-treated with telomestatin] results in decreased cell population proliferation, in Bone and Bones, Cell Line, Tumor (PMID 21220316)
